Lrrn3 (MGI:MGI:106036)
GO-CAM causal activity model. Organism: Mus musculus.

Annotated activities:
- Lrrn3 acts causally upstream of or within positive regulation of synapse assembly [direct assay: PMID 24613359]